valine degradation
Organism: Saccharomyces cerevisiae S288C
Type: Gene Ontology causal activity model
Gene products: ADH1, ADH2, ADH3, ADH4, ADH5, BAT1, BAT2, PDC1, PDC5, PDC6, SFA1

Activities in causal order:
1. L-isoleucine:2-oxoglutarate transaminase activity, enabled by BAT1 [automatically integrated combinatorial: GO_REF:0000123]
   2-oxoglutarate(2-) + L-valine zwitterion => 3-methyl-2-oxobutanoate + L-glutamate(1-) [GO_REF:0000123]
   occurs in: cytosol [GO_REF:0000123]
   part of: L-valine catabolic process [GO_REF:0000123]
   provides input for step 5 (PDC1 pyruvate decarboxylase activity) [automatically integrated combinatorial: GO_REF:0000123]; step 4 (PDC6 pyruvate decarboxylase activity) [automatically integrated combinatorial: GO_REF:0000123]; step 3 (PDC5 pyruvate decarboxylase activity) [automatically integrated combinatorial: GO_REF:0000123]
2. L-isoleucine:2-oxoglutarate transaminase activity, enabled by BAT2 [automatically integrated combinatorial: GO_REF:0000123]
   L-valine zwitterion + 2-oxoglutarate(2-) => 3-methyl-2-oxobutanoate + L-glutamate(1-) [GO_REF:0000123]
   occurs in: cytosol [GO_REF:0000123]
   part of: L-valine catabolic process [GO_REF:0000123]
   provides input for step 5 (PDC1 pyruvate decarboxylase activity) [automatically integrated combinatorial: GO_REF:0000123]; step 4 (PDC6 pyruvate decarboxylase activity) [automatically integrated combinatorial: GO_REF:0000123]; step 3 (PDC5 pyruvate decarboxylase activity) [automatically integrated combinatorial: GO_REF:0000123]
3. pyruvate decarboxylase activity, enabled by PDC5 [automatically integrated combinatorial: GO_REF:0000123]
   3-methyl-2-oxobutanoate => isobutyraldehyde + carbon dioxide [GO_REF:0000123]
   occurs in: cytosol [GO_REF:0000123]
   part of: L-valine catabolic process [GO_REF:0000123]
   provides input for step 11 (ADH1 alcohol dehydrogenase (NAD+) activity) [automatically integrated combinatorial: GO_REF:0000123]; step 10 (ADH2 alcohol dehydrogenase (NAD+) activity) [automatically integrated combinatorial: GO_REF:0000123]; step 9 (ADH3 alcohol dehydrogenase (NAD+) activity) [automatically integrated combinatorial: GO_REF:0000123]; step 8 (ADH4 alcohol dehydrogenase (NAD+) activity) [automatically integrated combinatorial: GO_REF:0000123]; step 7 (ADH5 alcohol dehydrogenase (NAD+) activity) [automatically integrated combinatorial: GO_REF:0000123]; step 6 (SFA1 alcohol dehydrogenase (NAD+) activity) [automatically integrated combinatorial: GO_REF:0000123]
4. pyruvate decarboxylase activity, enabled by PDC6 [automatically integrated combinatorial: GO_REF:0000123]
   3-methyl-2-oxobutanoate => isobutyraldehyde + carbon dioxide [GO_REF:0000123]
   occurs in: cytosol [GO_REF:0000123]
   part of: L-valine catabolic process [GO_REF:0000123]
   provides input for step 11 (ADH1 alcohol dehydrogenase (NAD+) activity) [automatically integrated combinatorial: GO_REF:0000123]; step 10 (ADH2 alcohol dehydrogenase (NAD+) activity) [automatically integrated combinatorial: GO_REF:0000123]; step 9 (ADH3 alcohol dehydrogenase (NAD+) activity) [automatically integrated combinatorial: GO_REF:0000123]; step 8 (ADH4 alcohol dehydrogenase (NAD+) activity) [automatically integrated combinatorial: GO_REF:0000123]; step 7 (ADH5 alcohol dehydrogenase (NAD+) activity) [automatically integrated combinatorial: GO_REF:0000123]; step 6 (SFA1 alcohol dehydrogenase (NAD+) activity) [automatically integrated combinatorial: GO_REF:0000123]
5. pyruvate decarboxylase activity, enabled by PDC1 [automatically integrated combinatorial: GO_REF:0000123]
   3-methyl-2-oxobutanoate => carbon dioxide + isobutyraldehyde [GO_REF:0000123]
   occurs in: cytosol [GO_REF:0000123]
   part of: L-valine catabolic process [GO_REF:0000123]
   provides input for step 11 (ADH1 alcohol dehydrogenase (NAD+) activity) [automatically integrated combinatorial: GO_REF:0000123]; step 10 (ADH2 alcohol dehydrogenase (NAD+) activity) [automatically integrated combinatorial: GO_REF:0000123]; step 9 (ADH3 alcohol dehydrogenase (NAD+) activity) [automatically integrated combinatorial: GO_REF:0000123]; step 8 (ADH4 alcohol dehydrogenase (NAD+) activity) [automatically integrated combinatorial: GO_REF:0000123]; step 7 (ADH5 alcohol dehydrogenase (NAD+) activity) [automatically integrated combinatorial: GO_REF:0000123]; step 6 (SFA1 alcohol dehydrogenase (NAD+) activity) [automatically integrated combinatorial: GO_REF:0000123]
6. alcohol dehydrogenase (NAD+) activity, enabled by SFA1 [automatically integrated combinatorial: GO_REF:0000123]
   isobutyraldehyde + NADH(2-) => NAD(1-) + isobutanol [GO_REF:0000123]
   occurs in: cytosol [GO_REF:0000123]
   part of: L-valine catabolic process [GO_REF:0000123]
7. alcohol dehydrogenase (NAD+) activity, enabled by ADH5 [automatically integrated combinatorial: GO_REF:0000123]
   isobutyraldehyde + NADH(2-) => NAD(1-) + isobutanol [GO_REF:0000123]
   occurs in: cytosol [GO_REF:0000123]
   part of: L-valine catabolic process [GO_REF:0000123]
8. alcohol dehydrogenase (NAD+) activity, enabled by ADH4 [automatically integrated combinatorial: GO_REF:0000123]
   isobutyraldehyde + NADH(2-) => NAD(1-) + isobutanol [GO_REF:0000123]
   occurs in: cytosol [GO_REF:0000123]
   part of: L-valine catabolic process [GO_REF:0000123]
9. alcohol dehydrogenase (NAD+) activity, enabled by ADH3 [automatically integrated combinatorial: GO_REF:0000123]
   isobutyraldehyde + NADH(2-) => NAD(1-) + isobutanol [GO_REF:0000123]
   occurs in: cytosol [GO_REF:0000123]
   part of: L-valine catabolic process [GO_REF:0000123]
10. alcohol dehydrogenase (NAD+) activity, enabled by ADH2 [automatically integrated combinatorial: GO_REF:0000123]
   isobutyraldehyde + NADH(2-) => NAD(1-) + isobutanol [GO_REF:0000123]
   occurs in: cytosol [GO_REF:0000123]
   part of: L-valine catabolic process [GO_REF:0000123]
11. alcohol dehydrogenase (NAD+) activity, enabled by ADH1 [automatically integrated combinatorial: GO_REF:0000123]
   isobutyraldehyde + NADH(2-) => isobutanol + NAD(1-) [GO_REF:0000123]
   occurs in: cytosol [GO_REF:0000123]
   part of: L-valine catabolic process [GO_REF:0000123]